Gene cluster studied by experiment.
Organism: Cellvibrio mixtus
Genome: AY526725.1, 111-5257
Loci: unkA-epiA-aga27A
Evidence: enzyme activity assay
PMID: 16842369

Genes in order:

unk1, 112-1293 (+): CAZyme, GH130_1
unk2, 1297-2529 (+): Unk2
man5A, 2542-3912 (+): CAZyme, GH5_7
aga27A, 4040-5257 (+): CAZyme, GH27

Together, these records describe galactomannan degradation locus of Cellvibrio mixtus (PUL0175).